enabled by SOD1 Scer
GO-CAM causal activity model. Organism: Saccharomyces cerevisiae S288C.

Activities:
1. oxidoreductase activity, acting on a sulfur group of donors, oxygen as acceptor, enabled by SOD1 [PMID 36630448]
   hydrogen sulfide => sulfate [PMID 36630448]
   occurs in: cytosol [PMID 36630448]
   part of: cellular detoxification (input sulfide; output sulfate) [PMID 36630448]

Gene products: SOD1